# ArgR regulon

Organism: Shewanella sp MR-4
Source: RegPrecise 3
Regulator type: Transcription factor
Regulation mode: repressor (activator)
Size: 38 genes in 21 operons
Method: comparative genomics reconstruction; positions are relative to the first gene's start codon

Regulated operons:
Operon argW
  Site: GTTGAATGAAAATGCATC at -98 (score 4.8)
  argW (Shewmr4_1058): Predicted arginine uptake transporter, COG3314 family
Operon argC
  Sites: ACTGAGTTATTAAGCAGT at -327 (score 4.4); TAAAAATATATATTCACA at -249 (score 4)
  argC (Shewmr4_3709): N-acetyl-gamma-glutamyl-phosphate reductase (EC 1.2.1.38)
Operon aprE
  Sites: TATGAGTATTTATTCATT at -190 (score 4.9); ATTTAATTTACAAACACT at -123 (score 3.8)
  aprE (Shewmr4_1390): Alkaline serine protease
Operon astB
  Sites: AGTCACTTTTTAATCAAA at -227 (score 4); AAGAAATAGTTATGCATT at -142 (score 3.6)
  astB (Shewmr4_1584): Succinylarginine dihydrolase (EC 3.5.3.23)
Operon SO0762
  Sites: CCAGAATTTTAATTTATT at -248 (score 3.8); TTCGATTAAAAATGCACC at -194 (score 4)
  SO0762 (Shewmr4_3363): Isochorismate hydrolase (EC 3.3.2.1)
Operon astC-astA-astD-SO0620
  Sites: ATTGTGTAGTTATTCATA at -307 (score 4.1); TCTGACTAAATATGCTAA at -247 (score 4)
  astC (Shewmr4_0611): Acetylornithine aminotransferase (EC 2.6.1.11) / N-succinyl-L,L-diaminopimelate aminotransferase (EC 2.6.1.17) / Succinylornithine transaminase (EC 2.6.1.81)
  astA (Shewmr4_0612): Arginine N-succinyltransferase (EC 2.3.1.109)
  astD (Shewmr4_0613): Succinylglutamic semialdehyde dehydrogenase (EC 1.2.1.71)
  SO0620 (Shewmr4_0614): Conserved hypothetical protein
Operon argB-argF-argG-argH
  Site: AATGCATAAAGATTCACT at -60 (score 4.9)
  argB (Shewmr4_3708): Acetylglutamate kinase (EC 2.7.2.8)
  argF (Shewmr4_3707): Ornithine carbamoyltransferase (EC 2.1.3.3)
  argG (Shewmr4_3706): Argininosuccinate synthase (EC 6.3.4.5)
  argH (Shewmr4_3705): Argininosuccinate lyase (EC 4.3.2.1)
Operon SO3392
  Sites: TTTGAACAAACATTCAAA at -84 (score 4.5); CTTGAATGATCGTTCAAA at -60 (score 3.9)
  SO3392 (Shewmr4_1158): NADH-dependent flavin oxidoreductase, Oye family
Operon argA
  Sites: TTTGAAAATATAAGCACT at -141 (score 4.3); GGTGAATTAAAATGCAAT at -79 (score 5.4)
  argA (Shewmr4_3594): N-acetylglutamate synthase (EC 2.3.1.1)
Operon recN
  Sites: ACTGTATATAAATTCAGT at -71 (score 5.1); ACTGTTTATCAATACAGT at -49 (score 3.7)
  recN (Shewmr4_1104): DNA repair protein RecN
Operon artI-artQ-artM
  Sites: AATGAATAAAAAATGATA at -254 (score 4.4); TATGAATTTTTAATCATT at -97 (score 5); AAAGCATAATTATTGACA at -76 (score 4)
  artI (Shewmr4_3053): Arginine ABC transporter, substrate-binding protein
  artQ (Shewmr4_3054): Arginine ABC transporter, permease protein
  artM (Shewmr4_3055): Arginine ABC transporter, ATP-binding protein
Operon ggt2
  Site: AATGAAAATAAATTCAGG at -25 (score 4.7)
  ggt2 (Shewmr4_2297): Gamma-glutamyltranspeptidase (EC 2.3.2.2)
Operon speF-potE-SO0312
  Site: TCTGCATTTTTATTCAAA at -742 (score 5.3)
  speF (Shewmr4_3667): Ornithine decarboxylase (EC 4.1.1.17)
  potE (Shewmr4_3668): Putrescine/proton symporter, putrescine/ornithine antiporter PotE
  SO0312 (Shewmr4_3669): Predicted outer membrane porin
Operon SO4732
  Site: TTTAAATTCACATTCAGT at -106 (score 4.2)
  SO4732 (Shewmr4_3913): Conserved hypothetical protein
Operon pbpG
  Sites: ACTGCTTAGTTATTCATT at -189 (score 4.5); TGTTATTTTGCATTCATT at -153 (score 3.6)
  pbpG (Shewmr4_0828): D-alanyl-D-alanine endopeptidase
Operon omp(Arg)
  Sites: AATCACAAGTTATTCATT at -457 (score 3.5); CGTGCATAATTAATCGAC at -373 (score 3.6); ACTGAATGAAAGTGAATC at -105 (score 3.6)
  omp(Arg) (Shewmr4_1903): TonB-dependent receptor
Operon gltB-gltD
  Sites: AAAGAATAACAATTCACT at -359 (score 4.5); TTTGCAATAAAAATCACT at -313 (score 4.3)
  gltB (Shewmr4_2872): Glutamate synthase [NADPH] large chain (EC 1.4.1.13)
  gltD (Shewmr4_2873): Glutamate synthase [NADPH] small chain (EC 1.4.1.13)
Operon SO2753
  Sites: AATGCATTTGCAATCAAC at -445 (score 4.1); AGTCAAAATTAATGCATA at -182 (score 4.2); AATGCATAAAAATACACT at -172 (score 5)
  SO2753 (Shewmr4_2373): Prolyl endopeptidase (EC 3.4.21.26)
Operon argR
  Site: ATTGCATTTTTATTCAGT at -93 (score 5.5)
  argR (Shewmr4_3340): Arginine metabolism transcriptional regulator ArgR
Operon potF-potG-potH-potI
  Sites: AGTGCTTTTAAATTGAAA at -427 (score 4.4); TGTGAAATCTCATTCAAT at -375 (score 4.2); TGTGCTTGTTAATGCAAG at -164 (score 4.2)
  potF (Shewmr4_2918): Putrescine ABC transporter, substrate-binding protein (TC 3.A.1.11.2)
  potG (Shewmr4_2917): Putrescine ABC transporter, ATP-binding protein (TC 3.A.1.11.2)
  potH (Shewmr4_2916): Putrescine ABC transporter, permease protein 1 (TC 3.A.1.11.2)
  potI (Shewmr4_2915): Putrescine ABC transporter, permease protein 2 (TC 3.A.1.11.2)
Operon ilvG-ilvM-ilvD-ilvA
  Site: AGTGATTATTAAATCACA at -201 (score 4.5)
  ilvG (Shewmr4_0362): Acetolactate synthase large subunit (EC 2.2.1.6)
  ilvM (Shewmr4_0363): Acetolactate synthase small subunit (EC 2.2.1.6)
  ilvD (Shewmr4_0364): Dihydroxy-acid dehydratase (EC 4.2.1.9)
  ilvA (Shewmr4_0365): Threonine dehydratase biosynthetic (EC 4.3.1.19)

Biological process: Arginine degradation; Arginine biosynthesis
Effector: Arginine
Regulator family: ArgR
Regulator locus tag: Shewmr4_3340
Regulog: ArgR - Shewanellaceae
